hscBA-fdx-iscX
Escherichia coli K-12 MG1655, RegulonDB 14.5

Location: 2656536-2659467, reverse strand
Promoter sequences: the transcription start is the capital letter

Genes in order:
1. hscB (b2527): [Fe-S] cluster biosynthesis co-chaperone HscB
2. hscA (b2526): [Fe-S] cluster biosynthesis chaperone HscA
3. fdx (b2525): reduced ferredoxin
4. iscX (b2524): accessory [Fe-S] cluster assembly protein IscX

Transcription units:
- hscB, hscA, fdx, iscX, from promoter hscBp (sigma70), start -57 from hscB, sequence cggcgaaagcttccacgtttgatgcgcataccgataaccccaccgtggtcgcctgcgcgtGgggtttgttttacctgattc; ends at a mapped terminator. Weak evidence, PMID 10544286, 11432781, 11983079, 1317854, 7665466, 8134349, 32385082, 16677314, 20718955.
